Ortholog: doublecortin domain-containing protein 1
KEGG ortholog K23400
Symbol: DCDC1

Functional classification:
* KEGG Orthology (KO) > Brite Hierarchies > Protein families: genetic information processing > Chromosome and associated proteins
* Chromosome and associated proteins > Eukaryotic type > Centrosome formation proteins > Microtubules and associated factors > Microtubule-associated proteins

Genes in model organisms:
* Homo sapiens (human): DCDC1

References:
* Zeng L et al. Identification of a novel human doublecortin-domain-containing gene (DCDC1) expressed mainly in testis. J Hum Genet 48:393-6 (2003) doi:10.1007/s10038-003-0033-3
